Organism: Homo sapiens

Regulation collected from pathway and interaction resources:
- Binding partners, no direction known: MDFI [HuRI, IntAct; PMID 25416956, 31515488]

Intercellular roles and location: intracellular

Target: MAGEF1
Identifier: Q9HAY2
Protein name: Melanoma-associated antigen F1